L-leucine biosynthesis in Geotalea uraniireducens (strain Rf4) (Geobacter uraniireducens)

Class: Amino-acid biosynthesis

Sub-pathway: L-leucine from 3-methyl-2-oxobutanoate
Step 2 of 4: 3-isopropylmalate dehydratase large subunit, gene leuC (Gura_3709), UniProt A5G7U4, EC 4.2.1.33
  (2R,3S)-3-isopropylmalate = (2S)-2-isopropylmalate [RHEA:32287]
  Cofactors: [4Fe-4S] cluster
  Evidence for the pathway: by sequence model
